RHEA:76963: 2-hexyl-5-heptylresorcinol + reduced [NADPH--hemoprotein reductase] + O2 = 2-hexyl-5-(7-hydroxyheptyl)resorcinol + oxidized [NADPH--hemoprotein reductase] + H2O + H(+)

Participants:
- 2-hexyl-5-heptylresorcinol: CHEBI:195468; formula C19H32O2, charge 0; SMILES CCCCCCCc1cc(O)c(CCCCCC)c(O)c1
- reduced [NADPH--hemoprotein reductase]: GENERIC:11964; reactive part FMNH2 (CHEBI:57618)
- O2 [dioxygen]: CHEBI:15379; formula O2, charge 0; SMILES O=O
- 2-hexyl-5-(7-hydroxyheptyl)resorcinol: CHEBI:195469; formula C19H32O3, charge 0; SMILES CCCCCCc1c(O)cc(CCCCCCCO)cc1O
- oxidized [NADPH--hemoprotein reductase]: GENERIC:11965; reactive part FMN (CHEBI:58210)
- H2O [water]: CHEBI:15377; formula H2O, charge 0; SMILES O
- H(+) [hydron]: CHEBI:15378; formula H, charge 1; SMILES [H+]
Reaction SMILES (left to right): CCCCCCCC1=CC(O)=C(CCCCCC)C(O)=C1.CC1=C(C)C=C2C(=C1)NC1=C(NC(=O)NC1=O)N2C[C@H](O)[C@H](O)[C@H](O)COP(=O)([O-])[O-].O=O>>CCCCCCC1=C(O)C=C(CCCCCCCO)C=C1O.CC1=C(C)C=C2C(=C1)/N=C1/C(=O)[N-]C(=O)N=C1N2C[C@H](O)[C@H](O)[C@H](O)COP(=O)([O-])[O-].[H]O[H].[H+]
Status: approved, chemically balanced.

Enzymes curated in Swiss-Prot (1 proteins, 1 organisms):
- Homo sapiens (Human): CYP4F11, Cytochrome P450 4F11 (Q9HBI6; experimental; PMID:36565673)

Literature: PMID:36565673
